Sewage
Ovis aries, Comparative Toxicogenomics Database, MeSH D012722

Sewage results in decreased expression of mRNA:
- KISS1 (PMID 20019906)

Sewage results in decreased expression of protein:
- KISS1 (PMID 20019906)
